curcumin degradation (MetaCyc pathway; reactions matched in BKMS-react)

- no enzyme assigned: curcumin + NADPH + H+ = dihydrocurcumin + NADP+
   note: natural substrates
   ids: MetaCyc RXN0-6676
- no enzyme assigned: dihydrocurcumin + NADPH + H+ = tetrahydrocurcumin + NADP+
   note: natural substrates
   ids: MetaCyc RXN0-6677
Gene names in square brackets are Swiss-Prot proteins with that EC number.